Organism: Bacillus subtilis 168
Source: SubtiWiki functional category

Genes and their functions:
- yutK (BSU_32180): unknown
   localization: cell membrane (according to UniProt)
- yxlA (BSU_38710): unknown
   localization: cell membrane (according to UniProt)

Category: Biosynthesis/ acquisition of nucleotides/ other/ based on similarity

Parent categories: Metabolism > Nucleotide metabolism > Biosynthesis/ acquisition of nucleotides
